The Ezrin/Radixin/Moesin (Ezrin) Family (TC 8.A.25)

Transporter Classification Database family. Class 8: Accessory Factors Involved in Transport; subclass 8.A: Auxiliary transport proteins. 8 transport systems.

8.A.25.1.1  Ezrin of 586 aas and 0 TMSs. It is probably involved in connections of major cytoskeletal structures to the plasma membrane. In epithelial cells, it is required for the formation of microvilli and membrane ruffles on the apical pole. Along with PLEKHG6, it is required for normal macropinocytosis. A head-to-tail association, of the N-terminal and C-terminal halves, results in a closed conformation (inactive form) which is incapable of actin or membrane-binding (Matsui et al. 1998).
  Example: Ezrin of Mus musculus (P26040) [Animals]
  Protein: Ezr (P26040) - Ezrin - Mus musculus (Mouse) - 1 TMS - Apical cell membrane / Peripheral membrane protein / Cytoplasmic side
  PMIDs: 1955455, 16141072, 15489334, 15797715
  Pfam: PF00769, PF09380, PF00373, PF09379

8.A.25.1.2  The 4.1R (Band 4.1) protein of 864 aas. Interacts with many membrane transporters, adhesins and receptors as well as cytoskelectal proteins to help organize the cell envelope (Baines et al. 2014). For example, it interacts with the PMCA1b ATPase (TC# 3.A.3.2.25) (Diaz de Barboza et al. 2015). It affects photodynamic therapy for B16 melanoma by regulating the transport of 5-aminolevulinic acid (Li et al. 2021). This protein forms a complex with TMEM24 (TC# 8.A.78.1.1) and C2CD2 (TC# 8.A.78.1.2) (Johnson et al. 2024).
  Example: The 4.1R protein of Homo sapiens [Animals]
  Protein: EPB41 (P11171) - Protein 4.1 - Homo sapiens (Human) - Cytoplasm
  Structures: 1GG3, 2RQ1, 3QIJ

8.A.25.1.3  Merlin, Mer, EMR2, of 635 aas and 1 TMS. Mer acts synergistically along with Ex and Kibra to regulate the Hippo signaling pathway (Yu et al. 2010). Merlin and Expanded (Q07436; 1,427 aas) function synergistically to control proliferation by regulating the abundance, localization, and turnover of cell-surface receptors (Maitra et al. 2006).
  Example: Merlin of Drosophila melanogaster (Fruit fly)
  Protein: Mer (Q24564) - Moesin/ezrin/radixin homolog 2 - Drosophila melanogaster (Fruit fly) - 1 TMS - Cell junction

8.A.25.1.4  Moesin, Moe, EMR1 of 578 aas and 1 TMS. Moesin is involved in connections of major cytoskeletal structures to the plasma membrane (McCartney and Fehon 1996). It plays a role in nuclear mRNA export together with the mRNA export factor PCID2 (Q9VTL1; 395 aas) and other messenger ribonucleoprotein (mRNP) particles (Kristó et al. 2017).
  Example: Moesin of Drosophila melanogaster (Fruit fly)
  Protein: Moe (P46150) - Moesin/ezrin/radixin homolog 1 - Drosophila melanogaster (Fruit fly) - 1 TMS

8.A.25.1.5  FERM domain-containing protein 7, FERMD7, of 714 aas and 0 TMSs. It plays a role in neurite development, maybe through the activation of the GTPase RAC1, and it may also function in the control of eye movement and gaze stability. FRMD7 mutations disrupt the interaction with GABRA2 and may result in the Infantile Nystagmus Syndrome (Jiang et al. 2020).
  Example: FERMD7 of Homo sapiens
  Protein: FRMD7 (Q6ZUT3) - FERM domain-containing protein 7 - Homo sapiens (Human) - Cell projection

8.A.25.1.6  Talin-1, TL-1, of 2541 aas with 1 N-terminal TMS possibly + one or two more later in the protein.
  Example: Talin-1 of Homo sapiens
  Protein: TLN1 (Q9Y490) - Talin-1 - Homo sapiens (Human) - 1 TMS - Cell projection / Peripheral membrane protein / Cytoplasmic side

8.A.25.1.7  Talin-2, TLN2, of 2542 aas and one N-terminal TMS, possibly with more TMSs in the rest of the protein. As a major component of focal adhesion plaques that links integrin to the actin cytoskeleton, it may play a role in cell adhesion. It recruits PIP5K1C to focal adhesion plaques and strongly activates its kinase activity.
  Example: Talin-2 of Homo sapiens
  Protein: TLN2 (Q9Y4G6) - Talin-2 - Homo sapiens (Human) - 1 TMS - Cytoplasm

8.A.25.1.8  Fermitin-1, Fermt1 (or Kindlerin or Kindlin (KIND or URP1), of 677 aas with one N-terminal TMS + two possible TMSs within the first 120 aas, and another possible TMS at the C-terminus. It is involved in cell adhesion and contributes to integrin activation. When coexpressed with talin (see 8.A.25.1.6/7), it potentiates activation of ITGA2B and is required for normal keratinocyte proliferation. It is required for normal polarization of basal keratinocytes in skin and for normal cell shape. It is required for normal adhesion of keratinocytes to fibronectin and laminin, and for normal keratinocyte migration to wound sites. It may also mediate TGF-beta 1 signaling in tumor progression (Kloeker et al. 2004). Talin and kindlin cooperate to control the density of integrin clusters (Pernier et al. 2023).
  Example: Fermitin-1 of Homo sapiens
  Protein: FERMT1 (Q9BQL6) - Fermitin family homolog 1 - Homo sapiens (Human) - Cytoplasm